nptna (ZFIN:ZDB-GENE-030804-7)
GO-CAM causal activity model. Organism: Danio rerio.

Annotated activities:
- nptna acts causally upstream of or within response to steroid hormone [expression pattern: PMID 28265462]